Pathway: tRNA-queuosine biosynthesis
Organism: Psychrobacter arcticus (strain DSM 17307 / VKM B-2377 / 273-4)

Class: tRNA modification

Member: S-adenosylmethionine:tRNA ribosyltransferase-isomerase, gene queA (Psyc_1404), UniProt Q4FRV6, EC 2.4.99.17
  7-aminomethyl-7-carbaguanosine(34) in tRNA + S-adenosyl-L-methionine = epoxyqueuosine(34) in tRNA + adenine + L-methionine + 2 H(+) [RHEA:32155]
  Location: Cytoplasm
  Evidence for the pathway: by sequence model
Member: NADPH-dependent 7-cyano-7-deazaguanine reductase, gene queF (Psyc_0428), UniProt Q4FUL7, EC 1.7.1.13
  7-aminomethyl-7-carbaguanine + 2 NADP(+) = 7-cyano-7-carbaguanine + 2 NADPH + 3 H(+) [RHEA:13409]
  Location: Cytoplasm
  Function: Catalyzes the NADPH-dependent reduction of 7-cyano-7-deazaguanine (preQ0) to 7-aminomethyl-7-deazaguanine (preQ1).
  Evidence for the pathway: by sequence model
Member: Queuine tRNA-ribosyltransferase, gene tgt (Psyc_1524), UniProt Q4FRI6, EC 2.4.2.29
  7-aminomethyl-7-carbaguanine + guanosine(34) in tRNA = 7-aminomethyl-7-carbaguanosine(34) in tRNA + guanine [RHEA:24104]
  Cofactors: Zn(2+)
  Evidence for the pathway: by sequence model
